myristoyl-D-asparaginyl-butan-2-aminyl-acetyl-[ClbB polyketide synthase] (cpd48636) in ModelSEED biochemistry

formula C37H67N6O12PR2S, charge 0; SMILES *[NH2+][C@@H](COP(=O)([O-])OCC(C)(C)[C@@H](O)C(=O)NCCC(=O)NCCSC(=O)CC[C@H](C)NC(=O)[C@@H](CC(N)=O)NC(=O)CCCCCCCCCCCCC)C(*)=O

MetaCyc C14-Asn-Butan-2-aminyl-Acet-ClbB-PKS

Formed in:
- 2 NADPH + 3 H+ + Malonyl-CoA + myristoyl-D-asparaginyl-L-alanyl-[ClbB polyketide synthase] <=> H2O + 2 NADP + CoA + CO2 + myristoyl-D-asparaginyl-butan-2-aminyl-acetyl-[ClbB polyketide synthase] (rxn57927)
Consumed in:
- H+ + Malonyl-CoA + myristoyl-D-asparaginyl-butan-2-aminyl-acetyl-[ClbB polyketide synthase] + a holo [ClbC polyketide synthase] <=> CoA + CO2 + a holo [ClbB polyketide synthase] (rxn58145)